Pathway: peptidoglycan biosynthesis
Organism: Clavibacter michiganensis subsp. michiganensis (strain NCPPB 382)

Class: Cell wall biogenesis

Member: Phospho-N-acetylmuramoyl-pentapeptide-transferase, gene mraY (CMM_1862), UniProt A5CS54, EC 2.7.8.13
  UDP-N-acetyl-alpha-D-muramoyl-L-alanyl-gamma-D-glutamyl-meso-2,6-diaminopimeloyl-D-alanyl-D-alanine + di-trans,octa-cis-undecaprenyl phosphate = di-trans,octa-cis-undecaprenyl diphospho-N-acetyl-alpha-D-muramoyl-L-alanyl-D-glutamyl-meso-2,6-diaminopimeloyl-D-alanyl-D-alanine + UMP [RHEA:28386]
  Cofactors: Mg(2+)
  Location: Cell membrane; Multi-pass membrane protein
  Evidence for the pathway: by sequence model
Member: UDP-N-acetylmuramate--L-alanine ligase, gene murC (CMM_1858), UniProt A5CS50, EC 6.3.2.8
  UDP-N-acetyl-alpha-D-muramate + L-alanine + ATP = UDP-N-acetyl-alpha-D-muramoyl-L-alanine + ADP + phosphate + H(+) [RHEA:23372]
  Location: Cytoplasm
  Function: Cell wall formation.
  Evidence for the pathway: by sequence model
Member: UDP-N-acetylglucosamine--N-acetylmuramyl-(pentapeptide) pyrophosphoryl-undecaprenol N-acetylglucosamine transferase, gene murG (CMM_1859), UniProt A5CS51, EC 2.4.1.227
  di-trans,octa-cis-undecaprenyl diphospho-N-acetyl-alpha-D-muramoyl-L-alanyl-D-glutamyl-meso-2,6-diaminopimeloyl-D-alanyl-D-alanine + UDP-N-acetyl-alpha-D-glucosamine = di-trans,octa-cis-undecaprenyl diphospho-[N-acetyl-alpha-D-glucosaminyl-(1->4)]-N-acetyl-alpha-D-muramoyl-L-alanyl-D-glutamyl-meso-2,6-diaminopimeloyl-D-alanyl-D-alanine + UDP + H(+) [RHEA:31227]
  Location: Cell membrane; Peripheral membrane protein; Cytoplasmic side
  Function: Cell wall formation. Catalyzes the transfer of a GlcNAc subunit on undecaprenyl-pyrophosphoryl-MurNAc-pentapeptide (lipid intermediate I) to form undecaprenyl-pyrophosphoryl-MurNAc-(pentapeptide)GlcNAc (lipid intermediate II).
  Evidence for the pathway: by sequence model
